L-methionine biosynthesis via salvage pathway in Hydrogenobaculum sp. (strain Y04AAS1)

Class: Amino-acid biosynthesis

Sub-pathway: L-methionine from S-methyl-5-thio-alpha-D-ribose 1-phosphate
Step 3 of 6: Enolase-phosphatase E1, gene mtnC (HY04AAS1_1512), UniProt B4U605, EC 3.1.3.77
  5-methylsulfanyl-2,3-dioxopentyl phosphate + H2O = 1,2-dihydroxy-5-(methylsulfanyl)pent-1-en-3-one + phosphate [RHEA:21700]
  Cofactors: Mg(2+)
  Function: Bifunctional enzyme that catalyzes the enolization of 2,3-diketo-5-methylthiopentyl-1-phosphate (DK-MTP-1-P) into the intermediate 2-hydroxy-3-keto-5-methylthiopentenyl-1-phosphate (HK-MTPenyl-1-P), which is then dephosphorylated to form the acireductone 1,2-dihydroxy-3-keto-5-methylthiopentene (DHK-MTPene).
  Evidence for the pathway: by sequence model
Step 4 of 6: Enolase-phosphatase E1, gene mtnC (HY04AAS1_1512), UniProt B4U605, EC 3.1.3.77
  5-methylsulfanyl-2,3-dioxopentyl phosphate + H2O = 1,2-dihydroxy-5-(methylsulfanyl)pent-1-en-3-one + phosphate [RHEA:21700]
  Cofactors: Mg(2+)
  Function: Bifunctional enzyme that catalyzes the enolization of 2,3-diketo-5-methylthiopentyl-1-phosphate (DK-MTP-1-P) into the intermediate 2-hydroxy-3-keto-5-methylthiopentenyl-1-phosphate (HK-MTPenyl-1-P), which is then dephosphorylated to form the acireductone 1,2-dihydroxy-3-keto-5-methylthiopentene (DHK-MTPene).
  Evidence for the pathway: by sequence model
Step 5 of 6: Acireductone dioxygenase, gene mtnD (HY04AAS1_1513), UniProt B4U606, EC 1.13.11.54, 1.13.11.53
  1,2-dihydroxy-5-(methylsulfanyl)pent-1-en-3-one + O2 = 3-(methylsulfanyl)propanoate + CO + formate + 2 H(+) [RHEA:14161]
  1,2-dihydroxy-5-(methylsulfanyl)pent-1-en-3-one + O2 = 4-methylsulfanyl-2-oxobutanoate + formate + 2 H(+) [RHEA:24504]
  Cofactors: Fe(2+), Ni(2+)
  Function: Catalyzes 2 different reactions between oxygen and the acireductone 1,2-dihydroxy-3-keto-5-methylthiopentene (DHK-MTPene) depending upon the metal bound in the active site. Fe-containing acireductone dioxygenase (Fe-ARD) produces formate and 2-keto-4-methylthiobutyrate (KMTB), the alpha-ketoacid precursor of methionine in the methionine recycle pathway. Ni-containing acireductone dioxygenase (Ni-ARD) produces methylthiopropionate, carbon monoxide and formate, and does not lie on the methionine recycle pathway.
  Evidence for the pathway: by sequence model
